Text mining of the figure suggests these Homo sapiens genes: ATF4, RPL28, EIF3H, MAPK3, AKT1, RPL39, RPL26, TRIB3, EIF2AK3, DDIT3, RPS26, PPP1R15A, SREBF1, PDPK1, PIK3R1, PIK3C2B, PIK3R2, EIF4E, HRAS, AGO1, RPS5, RPS27L, EIF4A1, RPS4Y1, RPL38, EIF2AK2, RPL13, EIF2B3, CCND1, RPL17, EIF4G2, RPL3, RPL6, HSPA5, RPL9, ACTA2, RPL11, ACTB, EIF3C, SAMD9L
Text mining of the figure suggests these Mus musculus genes: Atf4, Rpl28, Eif3h, Mapk3, Akt1, Rpl39, Rpl26, Trib3, Eif2ak3, Ddit3, Rps26, Ppp1r15a, Srebf1, Pdpk1, Pik3r1, Pik3c2b, Pik3r2, Eif4e, Hras, Akt2, Ago1, Rps5, Rps27l, Eif4a1, Rpl38, Eif2ak2, Rpl13, Eif2b3, Ccnd1, Rpl17, Eif4g2, Rpl3, Rpl6, Hspa5, Rpl9, Acta2, Rpl11, Actb, Eif3c, am

Caption: Effect of Rg5 on EIF2 signaling pathway: (a) Heatmap of gene expression (in fold changes compared to control, red, upregulation and green, downregulation), after exposure with ginsenoside Rg5 in different concentrations; the 100 μM signature is shown in the leftmost column as solid red or green squares indicating genes that are upregulated or downregulated, respectively; color intensity indicates the actual log-fold changes; (b) Rg5 at a concentration of 100 μM—predicted inhibition (blue) and activation (brown); (c) Rg5 at a concentration of 1 μM—predicted inhibition (blue) and activation (brown).
Paper: Network Pharmacology of Red Ginseng (Part I): Effects of Ginsenoside Rg5 at Physiological and Sub-Physiological Concentrations. Alexander Panossian, et al. Pharmaceuticals (Basel). 2021 Oct;14(10):999. PMC8537973, F9
Pathway figure: Network Pharmacology of Red Ginseng (Part I): Effects of Ginsenoside Rg5 at Physiological and Sub-Physiological Concentrations
